Organism: Homo sapiens
Source: HPA subcellular, main location

Members (3):
- ATP2B4, CFAP418, PTPN13

Category: Plasma membrane;Primary cilium